DLC1 (Homo sapiens): relations recorded in Comparative Toxicogenomics Database
Pathway Commons computed the links between genes from records about chemicals. Many just mean that two genes share a chemical or a treatment in the cited papers.

DLC1 controls expression of THBS1 [PMID 21455586].
DLC1 has its expression controlled by EGF [PMID 24758408]; INS [PMID 28628672]; NOG [PMID 27188386]; PPARA [PMID 19710929]; PPARG [PMID 16197558]; TGFB1 [PMID 30165855]; TP53 [PMID 15016801].
DLC1 is affected by 1-nitropyrene [PMID 19041380]; 17beta-estradiol [PMID 19619570, 22574217, 24758408, 30165855, 32145629, 35192832]; 2,3,7,8-tetrachlorodibenzodioxine [PMID 19619570, 19770486, 21215274]; 3-isobutyl-1-methyl-7H-xanthine [PMID 28628672]; 5-aza-2'-deoxycytidine [PMID 17571247]; 5-fluorouracil; Arsenic [PMID 25304211]; Arsenic Trioxide [PMID 25534098]; BKM120 [PMID 36139627]; FR900359 [PMID 37730182]; acrolein [PMID 32699268]; aflatoxin B1 [PMID 27153756, 30157460]; all-trans-retinoic acid [PMID 21934132]; alpha-pinene [PMID 32699268]; arsenite(3-) [PMID 23974009]; benzo[a]pyrene [PMID 27901495]; bis(2-ethylhexyl) phthalate [PMID 31163220]; bisphenol A [PMID 28628672, 31601247]; cadmium atom [PMID 21120746]; caffeine [PMID 35688186]; ciglitazone [PMID 16197558]; cisplatin [PMID 27392435]; cobalt dichloride [PMID 19320972]; copper(II) oxide [PMID 22077320]; copper(II) sulfate [PMID 19549813].
DLC1 is affected by cyclophosphamide [PMID 17403535]; cyclosporin A [PMID 19770486, 20106945, 27989131]; dexamethasone [PMID 28628672]; dorsomorphin [PMID 27188386]; doxorubicin [PMID 29803840]; formaldehyde [PMID 20655997]; indometacin [PMID 28628672]; irinotecan [PMID 18927307]; leflunomide [PMID 28988120]; mercury dibromide [PMID 26272509, 27188386]; methotrexate [PMID 24449571]; methylmercury chloride [PMID 28001369]; mifepristone [PMID 15674352]; nickel atom [PMID 24084258, 25583101]; ozone [PMID 32699268]; panobinostat [PMID 26272509, 27188386]; phenobarbital [PMID 19159669, 23091169]; phenylmercury acetate [PMID 26272509, 27188386]; pirinixic acid [PMID 19710929]; progesterone [PMID 15674352]; silicon dioxide [PMID 25351596]; sotorasib [PMID 36139627]; trametinib [PMID 36139627]; trichostatin A [PMID 24935251, 26272509, 27188386]; ursodeoxycholic acid [PMID 21455586].
DLC1 is affected by valproic acid [PMID 23179753, 24383497, 24896083, 24935251, 26272509, 27188386 and 2 more]; volatile organic compound [PMID 32699268]; zoledronic acid [PMID 24714768].